TMEM258 (Homo sapiens): relations recorded in Comparative Toxicogenomics Database
Pathway Commons computed the links between genes from records about chemicals. Many just mean that two genes share a chemical or a treatment in the cited papers.

TMEM258 has its expression controlled by INS [PMID 28628672].
TMEM258 has its state changed by AQP7 [PMID 11972053, 32406909]; AQP9 [PMID 11972053, 19341753, 32406909]; AS3MT [PMID 28537708, 32406909]; CTSL [PMID 23968587, 32406909]; GSTO1 [PMID 16930657, 32406909]; PNP [PMID 12928150, 19248796, 32406909]; SLCO1B1 [PMID 16479312, 32406909].
TMEM258 is affected by 3-isobutyl-1-methyl-7H-xanthine [PMID 28628672]; 4,4'-sulfonyldiphenol [PMID 28628672]; CD437 [PMID 12958071]; Resveratrol [PMID 23557933]; Selenium [PMID 19244175]; aflatoxin B1 [PMID 27153756]; arsenite(3-) [PMID 32406909]; atrazine [PMID 22378314]; bis(2-ethylhexyl) phthalate [PMID 28412506]; bisphenol A [PMID 28628672]; bisphenol F [PMID 28628672]; cadmium atom [PMID 35301059]; chloropicrin [PMID 26352163]; cobalt dichloride [PMID 19376846]; copper(II) sulfate [PMID 19549813]; cyclosporin A [PMID 20106945, 25562108, 27989131]; dexamethasone [PMID 28628672]; diuron [PMID 35967413]; indometacin [PMID 28628672]; vorinostat [PMID 18769122].
TMEM258 is in a complex with G3BP1.